the visual cycle I (vertebrates)

Organisms with evidence: Homo sapiens
Source: MetaCyc
The source copy stores no step order; order and directions below are inferred from shared metabolites.

Steps:
1. an all-trans retinol-[cellular-retinol-binding-protein] + a phosphatidylcholine => a cellular-retinol-binding protein + an all-trans-retinyl ester + a 2-acyl-sn-glycero-3-phosphocholine (EC 2.3.1.135; 2.3.1.135-RXN)
   enzyme: lecithin:all-trans retinol acyltransferase [Homo sapiens], encoded by LRAT (O95237)
   follows step 11
2. an all-trans-retinyl ester + H2O => 11-cis-retinol + a fatty acid + H+ (EC 3.1.1.64; RXN-12550)
   enzyme: all-trans-retinyl-ester hydrolase [Homo sapiens], encoded by RPE65 (Q16518)
3. a retinal-binding protein + 11-cis-retinol => an 11-cis-retinol-[retinal-binding protein] (RXN-12555)
   enzyme: retinal-binding protein [Homo sapiens], encoded by RLBP1 (P12271)
   follows step 5
4. an 11-cis-retinol-[retinal-binding protein] + NAD+ => an 11-cis-retinal-[retinal-binding protein] + NADH + H+ (EC 1.1.1.315; RXN-12551)
   enzyme: 11-cis retinol dehydrogenase [Homo sapiens], encoded by RDH5 (Q92781); located in membrane
   enzyme: 11-cis-retinol dehydrogenase [Homo sapiens], encoded by RDH10 (UNQ9375/PRO34191)
5. an 11-cis-retinal-[retinal-binding protein] => 11-cis-retinal + a retinal-binding protein (RXN-12556)
   no enzyme is linked to this step in the database
6. 11-cis-retinal + an interphotoreceptor retinoid-binding protein => an 11-cis-retinal-[interphotoreceptor retinoid-binding protein] (RXN-12578)
   enzyme: interphotoreceptor retinoid-binding protein [Homo sapiens], encoded by RBP3 (P10745); located in extracellular space
   follows step 7
7. an 11-cis-retinal-[interphotoreceptor retinoid-binding protein] + an apo-rhodopsin => a rhodopsin + an interphotoreceptor retinoid-binding protein + H2O + H+ (RXN-12546; spontaneous)
   follows step 9
8. a rhodopsin + hν => a metarhodopsin II (RXN-12552; spontaneous)
9. a metarhodopsin II + H2O + H+ => an apo-rhodopsin + all-trans-retinal (RXN-12553; spontaneous)
10. all-trans-retinal + NADPH + H+ <=> all-trans-retinol + NADP+ (EC 1.1.1.300; RXN-10841)
   enzyme: all-trans-retinol dehydrogenase [Homo sapiens], encoded by RDH12 (Q96NR8), RDH10 (UNQ9375/PRO34191), DHRS9 (UNQ835/PRO1773), RDH12 (Q8TAW6)
   enzyme: NADP-retinol dehydrogenase [Homo sapiens], encoded by DHRS3 (UNQ2424/PRO4983); located in membrane
   enzyme: all-trans-retinol dehydrogenase (NADP) [Homo sapiens], encoded by RDH8 (Q9NYR8); located in plasma membrane (sensu Animalia)
   enzyme: all-trans-retinol dehydrogenase (NADP) [Homo sapiens], encoded by RDH11 (CGI-82); located in endoplasmic reticulum membrane
11. all-trans-retinol + a cellular-retinol-binding protein => an all-trans retinol-[cellular-retinol-binding-protein] (RXN-12548)
   enzyme: cellular retinol-binding protein [Homo sapiens], encoded by RBP1 (P09455), RBP2 (P50120)
   follows step 1
12. all-trans-retinol + a plasma retinol-binding protein <=> an all-trans-retinol-(plasma-retinol-binding-protein) (RXN-12549)
   enzyme: plasma retinol-binding protein [Homo sapiens], encoded by RBP4 (PRO2222); located in extracellular space
   follows step 10

Genes (14): LRAT, RPE65, RLBP1, RDH5, RDH10, RBP3, RDH12, DHRS3, RDH8, DHRS9, RDH11, RBP1, RBP2, RBP4

Identifier: PWY-6861
Pathway class: Visual Cycles
Expected taxonomic range: Metazoa
References: PMID 21111842

Summary:
General background

The source of the chromophore in the visual system is all-trans-retinol, derived from the blood circulation (see retinol biosynthesis for its synthesis). The compound is taken up from the choroid blood vessels into the retinal pigment epithelium (RPE) cells, a monolayer of epithelial cells adjacent to the outer segments of photoreceptors. In the RPE all-trans-retinol is converted in several steps to 11-cis-retinal, which is then introduced into the photoreceptors, where it combines with opsin to form the visual pigments.

Following photoactivation of the pigment, the chromophore is released as all-trans-retinal, which is reduced to all-trans-retinol and then removed from the bleached photoreceptors and transported back to the RPE, where it enters the cycle again. Since the supply of new all-trans-retinol from blood vessels is rather slow, the cycle is driven primarily by the recycled photolytic all-trans-retinol released from the bleached photoreceptors.

This process is known as the visual cycle, and it provides 11-cis-retinal for pigment regeneration in both rods and cones.

About This Pathway

When all-trans-retinol arrives in the blood, it is bound as an all-trans-retinol-(plasma-retinol-binding-protein) complex. Upon entering the RPE cells, retinol dissociates from the plasma retinol-binding protein (which remains outside the cells) and binds instead to the cellular retinol-binding protein 1 ( RBP1), which diffuses from the apical processes to the RPE cell body. Once there, it is esterified to all-trans retinyl ester by the enzyme lecithin retinol acyltransferase ( LRAT). The ester is then hydrolyzed and isomerized into 11-cis-retinol in a single reaction catalyzed by the enzyme retinoid isomerohydrolase ( RPE65).

Bound to another protein called cellular retinaldehyde binding protein ( RLBP1), 11-cis-retinol is oxidized into 11-cis-retinal by 11-cis retinol dehydrogenase ( RDH5). Still bound to RLBP, 11-cis-retinal diffuses to the apical processes of RPE cells, which are close to the photoreceptors outer segments. At the apical processes 11-cis-retinal exits the RPE to the extracellular interphotoreceptor matrix (IPM), possibly facilitated by RLBP and other proteins. Binding with another carrier protein, interphotoreceptor retinoid-binding protein (IRBP), 11-cis-retinal is transferred back to the photoreceptor outer segment, where it recombines with apo-opsin to regenerate the visual pigment.

Photon absorption by 11-cis-retinal converts it to the all-trans form, which is a strong agonist for opsin. The photoisomerization of the retinoid induces a series of rapid conformational changes of the pigment molecule that convert it to the physiologically active state ( Meta II) within ~1 milisecond. Meta II is the form of rhodopsin that activates the visual G-protein, transducin, triggering a second messenger cascade. Meta II decays to an inactive form, Meta III, and following the hydrolysis of the Schiff-base bond dissociates into free opsin and all-trans-retinal. This decay takes minutes in rods but only seconds in cones. The released all-trans-retinal is reduced to all-trans-retinol by several NADPH-dependent retinol dehydrogenases, and all-trans-retinol is transferred from the photoreceptors to the apical processes of the RPE cells in a process facilitated by the interphotoreceptor retinoid-binding protein (IRBP). In the RPE, all-trans-retinol binds to the Cellular Retinol Binding Protein and re-enters the cycle.
